A biosynthetic gene cluster
Organism: Burkholderia FERM  BP-3421 (NCBI taxon 1494466)
Biosynthetic class: ribosomal, RiPP (RiPP type Lasso peptide)
Locus: NZ_CP117782.1, positions 2788534-2793038. Evidence linking the locus to the compound: Heterologous expression [doi:10.1021/ja802966g]
Annotation: completeness complete, quality low, entry retired (Missing compound name).

References: doi:10.1021/ja802966g

This cluster makes  (MIBiG BGC0002856).

